A drug group

Class
- Anti-inflammatory

Name of this drug group: Disease modifying anti-rheumatic drug (DMARD)
KEGG drug group DG01985

Members
- Gold preparations
- D00992  Gold sodium thiomalate (USP); Sodium aurothiomalate (JP19)
- D08521  Sodium aurothiosulfate (INN)
- D00237  Auranofin (JP19/USAN/INN)  <US>
- D00991  Aurothioglucose (USP)
- D07478  Aurotioprol
- Penicillamine
- D00496  Penicillamine (JAN/USP/INN)  <JP/US>
- D08330  Penicillamine hydrochloride
- D01809  Bucillamine (JP19/INN)  <JP>
- D01146  Iguratimod (JAN/INN)  <JP>
- D00448  Sulfasalazine (USP/INN); Salazosulfapyridine (JP19)  <JP/US>
- D01395  Actarit (JAN/INN)  <JP>
- D00749  Leflunomide (JAN/USP/INN)  <JP/US>
- Tacrolimus
- D08556  Tacrolimus (INN)
- D00107  Tacrolimus (USP/INN); Tacrolimus hydrate (JP19)  <JP/US>
- Azathioprine
- D00238  Azathioprine (JP19/USP/INN)  <JP/US>
- D03033  Azathioprine sodium (USP)  <US>
- Methotrexate
- D00142  Methotrexate (JP19/USP/INN)  <JP/US>
- D02115  Methotrexate sodium  <US>
- D01392  Mizoribine (JP19/INN)  <JP>
- JAK inhibitor
- DG00719  Ruxolitinib
- D09959  Ruxolitinib (USAN/INN)
- D09960  Ruxolitinib phosphate (JAN/USAN)  <JP/US>
- DG02968  Fedratinib
- D10630  Fedratinib (USAN/INN)
- D11296  Fedratinib hydrochloride (USAN); Fedratinib hydrochloride hydrate (JAN)  <JP/US>
- D11768  Pacritinib (USAN/INN)  <US>
- DG01366  Momelotinib
- D10315  Momelotinib (USAN/INN)
- D10358  Momelotinib dihydrochloride (USAN)
- D10889  Momelotinib hydrochloride hydrate (JAN)  <JP/US>
- DG00742  Tofacitinib
- D09970  Tofacitinib (USAN)
- D09783  Tofacitinib citrate (JAN/USAN)  <JP/US>
- D10308  Baricitinib (JAN/USAN/INN)  <JP/US>
- DG02829  Upadacitinib
- D10994  Upadacitinib (USAN/INN)
- D10995  Upadacitinib tartrate (USAN)
- D11048  Upadacitinib hydrate (JAN)  <JP/US>
- DG01991  Filgotinib
- D10871  Filgotinib (USAN/INN)
- D10872  Filgotinib hydrochloride (USAN)
- D11106  Filgotinib maleate (JAN/USAN)  <JP>
- DG02833  Itacitinib
- D10944  Itacitinib (USAN/INN)
- D10945  Itacitinib adipate (JAN/USAN)
- DG01853  Peficitinib
- D10653  Peficitinib (USAN/INN)
- D10721  Peficitinib hydrobromide (JAN/USAN)  <JP>
- D11970  Ritlecitinib tosylate (USAN); Ritlecitinib tosilate (JAN)  <JP/US>
- D11400  Abrocitinib (JAN/USAN)  <JP/US>
- D11046  Delgocitinib (JAN/USAN/INN)  <JP/US>
- DG02005  Oclacitinib
- D10141  Oclacitinib (USAN)
- D10142  Oclacitinib maleate (USAN)
- DG03044  Brepocitinib
- D11537  Brepocitinib (USAN)
- D11538  Brepocitinib tosylate (USAN)  <US>
- DG03058  Zotiraciclib
- D11599  Zotiraciclib (USAN)
- D11600  Zotiraciclib citrate (USAN)
- DG03080  Gusacitinib
- D11676  Gusacitinib (USAN/INN)
- D11677  Gusacitinib hydrochloride (USAN)
- DG03114  Deuruxolitinib
- D11866  Deuruxolitinib (USAN)
- D11867  Deuruxolitinib phosphate (USAN)  <US>
- DG03175  Ivarmacitinib
- D12211  Ivarmacitinib (USAN)
- D12212  Ivarmacitinib sulfate (USAN)
- DG03264  Povorcitinib
- D12575  Povorcitinib (USAN/INN)
- D12576  Povorcitinib phosphate (JAN/USAN)
- DG03332  Londamocitinib
- D13040  Londamocitinib (USAN/INN)
- D13041  Londamocitinib xinafoate (USAN)
- D10365  Gandotinib (USAN/INN)
- D10585  Decernotinib (USAN/INN)
- D10728  Solcitinib (USAN/INN)
- D12118  Nezulcitinib (USAN)
- D12502  Golidocitinib (USAN/INN)
- D12786  Lepzacitinib (USAN)
- D12993  Frevecitinib (USAN/INN)
- D03203  Abatacept (USAN/INN); Abatacept (genetical recombination) (JAN)  <JP/US>
- TNF inhibitor
- D00742  Etanercept (USAN/INN); Etanercept (genetical recombination) (JAN); Etanercept (genetical recombination) [Etanercept biosimilar 1] (JAN); Etanercept (genetical recombination) [Etanercept biosimilar 2] (JAN)  <JP/US>
- D02598  Infliximab (USAN/INN); Infliximab (genetical recombination) (JAN); Infliximab (genetical recombination) [Infliximab biosimilar 1] (JAN); Infliximab (genetical recombination) [Infliximab biosimilar 2] (JAN); Infliximab (genetical recombination) [Infliximab biosimilar 3] (JAN)  <JP/US>
- D07436  Afelimomab (INN)
- D02597  Adalimumab (USAN/INN); Adalimumab (genetical recombination) (JAN); Adalimumab (genetical recombination) [Adalimumab biosimilar 1] (JAN); Adalimumab (genetical recombination) [Adalimumab biosimilar 2] (JAN); Adalimumab (genetical recombination) [Adalimumab biosimilar 3] (JAN); Adalimumab (genetical recombination) [Adalimumab biosimilar 4] (JAN)  <JP/US>
- D03441  Certolizumab pegol (USAN/INN); Certolizumab pegol (genetical recombination) (JAN)  <JP/US>
- D04358  Golimumab (USAN/INN); Golimumab (genetical recombination) (JAN); Golimumab (genetical recombination) [Golimumab biosimilar 1] (JAN)  <JP/US>
- DG00744  Lenalidomide
- D04687  Lenalidomide (JAN/USAN/INN)  <JP/US>
- D09813  Lenalidomide hydrate (JAN)  <JP>
- D09944  Ozoralizumab (USAN); Ozoralizumab (genetical recombination) (JAN)  <JP>
- D04690  Lenercept (USAN/INN)
- D05146  Nerelimomab (USAN/INN)
- D05263  Onercept (USAN/INN)
- D05393  Pegsunercept (USAN)
- D10187  Pateclizumab (USAN)
- D10320  Placulumab (USAN/INN)
- D02596  Tocilizumab (USAN/INN); Tocilizumab (genetical recombination) (JAN); Tocilizumab (genetical recombination) [Tocilizumab biosimilar 1] (JAN); Tocilizumab (genetical recombination) [Tocilizumab biosimilar 2] (JAN)  <JP/US>
- D10161  Sarilumab (USAN); Sarilumab (genetical receombination) (JAN)  <JP/US>
- D03684  Denosumab (USAN); Denosumab (genetical recombination) (JAN); Denosumab (genetical recombination) [Denosumab biosimilar 1] (JAN); Denosumab (genetical recombination) [Denosumab biosimilar 2] (JAN); Denosumab (genetical recombination) [Denosumab biosimilar 3] (JAN); Denosumab (genetical recombination) [Denosumab biosimilar 4] (JAN); Denosumab (genetical recombination) [Denosumab biosimilar 5] (JAN)  <JP/US>
